Reactions recorded in HMDB (Homo sapiens)

5,6,7-trihydroxy-2-[7-hydroxy-2-methyl-2-(4-methylpent-3-en-1-yl)-2H-chromen-6-yl]-3,4-dihydro-2H-1-benzopyran-4-one = 6-({6,7-dihydroxy-2-[7-hydroxy-2-methyl-2-(4-methylpent-3-en-1-yl)-2H-chromen-6-yl]-4-oxo-3,4-dihydro-2H-1-benzopyran-5-yl}oxy)-3,4,5-trihydroxyoxane-2-carboxylic acid
5,7-dihydroxy-2-[7-hydroxy-2-(5-hydroxy-4-methylpent-3-en-1-yl)-2-methyl-2H-chromen-6-yl]-3,4-dihydro-2H-1-benzopyran-4-one = 6-{[6-(5,7-dihydroxy-4-oxo-3,4-dihydro-2H-1-benzopyran-2-yl)-2-(5-hydroxy-4-methylpent-3-en-1-yl)-2-methyl-2H-chromen-7-yl]oxy}-3,4,5-trihydroxyoxane-2-carboxylic acid
5,7-dihydroxy-2-[7-hydroxy-2-(5-hydroxy-4-methylpent-3-en-1-yl)-2-methyl-2H-chromen-6-yl]-3,4-dihydro-2H-1-benzopyran-4-one = 3,4,5-trihydroxy-6-({5-hydroxy-2-[7-hydroxy-2-(5-hydroxy-4-methylpent-3-en-1-yl)-2-methyl-2H-chromen-6-yl]-4-oxo-3,4-dihydro-2H-1-benzopyran-7-yl}oxy)oxane-2-carboxylic acid
5,7-dihydroxy-2-[7-hydroxy-2-(5-hydroxy-4-methylpent-3-en-1-yl)-2-methyl-2H-chromen-6-yl]-3,4-dihydro-2H-1-benzopyran-4-one = 3,4,5-trihydroxy-6-({7-hydroxy-2-[7-hydroxy-2-(5-hydroxy-4-methylpent-3-en-1-yl)-2-methyl-2H-chromen-6-yl]-4-oxo-3,4-dihydro-2H-1-benzopyran-5-yl}oxy)oxane-2-carboxylic acid
5,7-dihydroxy-2-[7-hydroxy-2-(5-hydroxy-4-methylpent-3-en-1-yl)-2-methyl-2H-chromen-6-yl]-3,4-dihydro-2H-1-benzopyran-4-one = ({5-[6-(5,7-dihydroxy-4-oxo-3,4-dihydro-2H-1-benzopyran-2-yl)-7-hydroxy-2-methyl-2H-chromen-2-yl]-2-methylpent-2-en-1-yl}oxy)sulfonic acid
5,7-dihydroxy-2-{7-hydroxy-2-[(3E)-5-hydroxy-4-methylpent-3-en-1-yl]-2-methyl-2H-chromen-6-yl}-3,4-dihydro-2H-1-benzopyran-4-one = 6-{[6-(5,7-dihydroxy-4-oxo-3,4-dihydro-2H-1-benzopyran-2-yl)-2-[(3E)-5-hydroxy-4-methylpent-3-en-1-yl]-2-methyl-2H-chromen-7-yl]oxy}-3,4,5-trihydroxyoxane-2-carboxylic acid
5,7-dihydroxy-2-{7-hydroxy-2-[(3E)-5-hydroxy-4-methylpent-3-en-1-yl]-2-methyl-2H-chromen-6-yl}-3,4-dihydro-2H-1-benzopyran-4-one = 3,4,5-trihydroxy-6-[(5-hydroxy-2-{7-hydroxy-2-[(3E)-5-hydroxy-4-methylpent-3-en-1-yl]-2-methyl-2H-chromen-6-yl}-4-oxo-3,4-dihydro-2H-1-benzopyran-7-yl)oxy]oxane-2-carboxylic acid
5,7-dihydroxy-2-{7-hydroxy-2-[(3E)-5-hydroxy-4-methylpent-3-en-1-yl]-2-methyl-2H-chromen-6-yl}-3,4-dihydro-2H-1-benzopyran-4-one = 3,4,5-trihydroxy-6-[(7-hydroxy-2-{7-hydroxy-2-[(3E)-5-hydroxy-4-methylpent-3-en-1-yl]-2-methyl-2H-chromen-6-yl}-4-oxo-3,4-dihydro-2H-1-benzopyran-5-yl)oxy]oxane-2-carboxylic acid
5,7-dihydroxy-2-{7-hydroxy-2-[(3E)-5-hydroxy-4-methylpent-3-en-1-yl]-2-methyl-2H-chromen-6-yl}-3,4-dihydro-2H-1-benzopyran-4-one = {[(2E)-5-[6-(5,7-dihydroxy-4-oxo-3,4-dihydro-2H-1-benzopyran-2-yl)-7-hydroxy-2-methyl-2H-chromen-2-yl]-2-methylpent-2-en-1-yl]oxy}sulfonic acid
5,7-dihydroxy-2-[7-hydroxy-2-(2-hydroxy-4-methylpent-3-en-1-yl)-2-methyl-2H-chromen-6-yl]-3,4-dihydro-2H-1-benzopyran-4-one = 6-{[6-(5,7-dihydroxy-4-oxo-3,4-dihydro-2H-1-benzopyran-2-yl)-2-(2-hydroxy-4-methylpent-3-en-1-yl)-2-methyl-2H-chromen-7-yl]oxy}-3,4,5-trihydroxyoxane-2-carboxylic acid
5,7-dihydroxy-2-[7-hydroxy-2-(2-hydroxy-4-methylpent-3-en-1-yl)-2-methyl-2H-chromen-6-yl]-3,4-dihydro-2H-1-benzopyran-4-one = 3,4,5-trihydroxy-6-({5-hydroxy-2-[7-hydroxy-2-(2-hydroxy-4-methylpent-3-en-1-yl)-2-methyl-2H-chromen-6-yl]-4-oxo-3,4-dihydro-2H-1-benzopyran-7-yl}oxy)oxane-2-carboxylic acid
5,7-dihydroxy-2-[7-hydroxy-2-(2-hydroxy-4-methylpent-3-en-1-yl)-2-methyl-2H-chromen-6-yl]-3,4-dihydro-2H-1-benzopyran-4-one = 3,4,5-trihydroxy-6-({7-hydroxy-2-[7-hydroxy-2-(2-hydroxy-4-methylpent-3-en-1-yl)-2-methyl-2H-chromen-6-yl]-4-oxo-3,4-dihydro-2H-1-benzopyran-5-yl}oxy)oxane-2-carboxylic acid
5,7-dihydroxy-2-[7-hydroxy-2-(2-hydroxy-4-methylpent-3-en-1-yl)-2-methyl-2H-chromen-6-yl]-3,4-dihydro-2H-1-benzopyran-4-one = ({1-[6-(5,7-dihydroxy-4-oxo-3,4-dihydro-2H-1-benzopyran-2-yl)-7-hydroxy-2-methyl-2H-chromen-2-yl]-4-methylpent-3-en-2-yl}oxy)sulfonic acid
2-{2-[2-(3,3-dimethyloxiran-2-yl)ethyl]-7-hydroxy-2-methyl-2H-chromen-6-yl}-5,7-dihydroxy-3,4-dihydro-2H-1-benzopyran-4-one = 6-{[6-(5,7-dihydroxy-4-oxo-3,4-dihydro-2H-1-benzopyran-2-yl)-2-[2-(3,3-dimethyloxiran-2-yl)ethyl]-2-methyl-2H-chromen-7-yl]oxy}-3,4,5-trihydroxyoxane-2-carboxylic acid
2-{2-[2-(3,3-dimethyloxiran-2-yl)ethyl]-7-hydroxy-2-methyl-2H-chromen-6-yl}-5,7-dihydroxy-3,4-dihydro-2H-1-benzopyran-4-one = 6-[(2-{2-[2-(3,3-dimethyloxiran-2-yl)ethyl]-7-hydroxy-2-methyl-2H-chromen-6-yl}-5-hydroxy-4-oxo-3,4-dihydro-2H-1-benzopyran-7-yl)oxy]-3,4,5-trihydroxyoxane-2-carboxylic acid
2-{2-[2-(3,3-dimethyloxiran-2-yl)ethyl]-7-hydroxy-2-methyl-2H-chromen-6-yl}-5,7-dihydroxy-3,4-dihydro-2H-1-benzopyran-4-one = 6-[(2-{2-[2-(3,3-dimethyloxiran-2-yl)ethyl]-7-hydroxy-2-methyl-2H-chromen-6-yl}-7-hydroxy-4-oxo-3,4-dihydro-2H-1-benzopyran-5-yl)oxy]-3,4,5-trihydroxyoxane-2-carboxylic acid
5,7-dihydroxy-2-[9-hydroxy-5-methyl-5-(4-methylpent-3-en-1-yl)-3,6-dioxatricyclo[5.4.0.0²,⁴]undeca-1(7),8,10-trien-10-yl]-3,4-dihydro-2H-1-benzopyran-4-one = 6-{[10-(5,7-dihydroxy-4-oxo-3,4-dihydro-2H-1-benzopyran-2-yl)-5-methyl-5-(4-methylpent-3-en-1-yl)-3,6-dioxatricyclo[5.4.0.0²,⁴]undeca-1(7),8,10-trien-9-yl]oxy}-3,4,5-trihydroxyoxane-2-carboxylic acid
5,7-dihydroxy-2-[9-hydroxy-5-methyl-5-(4-methylpent-3-en-1-yl)-3,6-dioxatricyclo[5.4.0.0²,⁴]undeca-1(7),8,10-trien-10-yl]-3,4-dihydro-2H-1-benzopyran-4-one = 3,4,5-trihydroxy-6-({5-hydroxy-2-[9-hydroxy-5-methyl-5-(4-methylpent-3-en-1-yl)-3,6-dioxatricyclo[5.4.0.0²,⁴]undeca-1(7),8,10-trien-10-yl]-4-oxo-3,4-dihydro-2H-1-benzopyran-7-yl}oxy)oxane-2-carboxylic acid
5,7-dihydroxy-2-[9-hydroxy-5-methyl-5-(4-methylpent-3-en-1-yl)-3,6-dioxatricyclo[5.4.0.0²,⁴]undeca-1(7),8,10-trien-10-yl]-3,4-dihydro-2H-1-benzopyran-4-one = 3,4,5-trihydroxy-6-({7-hydroxy-2-[9-hydroxy-5-methyl-5-(4-methylpent-3-en-1-yl)-3,6-dioxatricyclo[5.4.0.0²,⁴]undeca-1(7),8,10-trien-10-yl]-4-oxo-3,4-dihydro-2H-1-benzopyran-5-yl}oxy)oxane-2-carboxylic acid
2-[7,8-dihydroxy-2-methyl-2-(4-methylpent-3-en-1-yl)-2H-chromen-6-yl]-5,7-dihydroxy-3,4-dihydro-2H-1-benzopyran-4-one = 6-{[6-(5,7-dihydroxy-4-oxo-3,4-dihydro-2H-1-benzopyran-2-yl)-7-hydroxy-2-methyl-2-(4-methylpent-3-en-1-yl)-2H-chromen-8-yl]oxy}-3,4,5-trihydroxyoxane-2-carboxylic acid
2-[7,8-dihydroxy-2-methyl-2-(4-methylpent-3-en-1-yl)-2H-chromen-6-yl]-5,7-dihydroxy-3,4-dihydro-2H-1-benzopyran-4-one = 6-{[6-(5,7-dihydroxy-4-oxo-3,4-dihydro-2H-1-benzopyran-2-yl)-8-hydroxy-2-methyl-2-(4-methylpent-3-en-1-yl)-2H-chromen-7-yl]oxy}-3,4,5-trihydroxyoxane-2-carboxylic acid
2-[7,8-dihydroxy-2-methyl-2-(4-methylpent-3-en-1-yl)-2H-chromen-6-yl]-5,7-dihydroxy-3,4-dihydro-2H-1-benzopyran-4-one = 6-({2-[7,8-dihydroxy-2-methyl-2-(4-methylpent-3-en-1-yl)-2H-chromen-6-yl]-5-hydroxy-4-oxo-3,4-dihydro-2H-1-benzopyran-7-yl}oxy)-3,4,5-trihydroxyoxane-2-carboxylic acid
2-[7,8-dihydroxy-2-methyl-2-(4-methylpent-3-en-1-yl)-2H-chromen-6-yl]-5,7-dihydroxy-3,4-dihydro-2H-1-benzopyran-4-one = 6-({2-[7,8-dihydroxy-2-methyl-2-(4-methylpent-3-en-1-yl)-2H-chromen-6-yl]-7-hydroxy-4-oxo-3,4-dihydro-2H-1-benzopyran-5-yl}oxy)-3,4,5-trihydroxyoxane-2-carboxylic acid
2-[5,7-dihydroxy-2-methyl-2-(4-methylpent-3-en-1-yl)-2H-chromen-6-yl]-5,7-dihydroxy-3,4-dihydro-2H-1-benzopyran-4-one = 6-{[6-(5,7-dihydroxy-4-oxo-3,4-dihydro-2H-1-benzopyran-2-yl)-7-hydroxy-2-methyl-2-(4-methylpent-3-en-1-yl)-2H-chromen-5-yl]oxy}-3,4,5-trihydroxyoxane-2-carboxylic acid
2-[5,7-dihydroxy-2-methyl-2-(4-methylpent-3-en-1-yl)-2H-chromen-6-yl]-5,7-dihydroxy-3,4-dihydro-2H-1-benzopyran-4-one = 6-{[6-(5,7-dihydroxy-4-oxo-3,4-dihydro-2H-1-benzopyran-2-yl)-5-hydroxy-2-methyl-2-(4-methylpent-3-en-1-yl)-2H-chromen-7-yl]oxy}-3,4,5-trihydroxyoxane-2-carboxylic acid
2-[5,7-dihydroxy-2-methyl-2-(4-methylpent-3-en-1-yl)-2H-chromen-6-yl]-5,7-dihydroxy-3,4-dihydro-2H-1-benzopyran-4-one = 6-({2-[5,7-dihydroxy-2-methyl-2-(4-methylpent-3-en-1-yl)-2H-chromen-6-yl]-5-hydroxy-4-oxo-3,4-dihydro-2H-1-benzopyran-7-yl}oxy)-3,4,5-trihydroxyoxane-2-carboxylic acid
2-[5,7-dihydroxy-2-methyl-2-(4-methylpent-3-en-1-yl)-2H-chromen-6-yl]-5,7-dihydroxy-3,4-dihydro-2H-1-benzopyran-4-one = 6-({2-[5,7-dihydroxy-2-methyl-2-(4-methylpent-3-en-1-yl)-2H-chromen-6-yl]-7-hydroxy-4-oxo-3,4-dihydro-2H-1-benzopyran-5-yl}oxy)-3,4,5-trihydroxyoxane-2-carboxylic acid
5-{[7-(1-hydroxy-2-methylbut-3-en-2-yl)-2,2-dimethyl-5-[(2-methylbut-3-en-2-yl)oxy]-8-oxo-2H,8H-pyrano[3,2-g]chromen-10-yl]oxy}-8,8-dimethyl-3,10-bis(2-methylbut-3-en-2-yl)-2H,8H-pyrano[3,2-g]chromen-2-one = 6-{[2-(10-{[2,2-dimethyl-7,10-bis(2-methylbut-3-en-2-yl)-8-oxo-2H,8H-pyrano[3,2-g]chromen-5-yl]oxy}-8,8-dimethyl-5-[(2-methylbut-3-en-2-yl)oxy]-2-oxo-2H,8H-pyrano[3,2-g]chromen-3-yl)-2-methylbut-3-en-1-yl]oxy}-3,4,5-trihydroxyoxane-2-carboxylic acid
5-{[7-(1-hydroxy-2-methylbut-3-en-2-yl)-2,2-dimethyl-5-[(2-methylbut-3-en-2-yl)oxy]-8-oxo-2H,8H-pyrano[3,2-g]chromen-10-yl]oxy}-8,8-dimethyl-3,10-bis(2-methylbut-3-en-2-yl)-2H,8H-pyrano[3,2-g]chromen-2-one = {[2-(10-{[2,2-dimethyl-7,10-bis(2-methylbut-3-en-2-yl)-8-oxo-2H,8H-pyrano[3,2-g]chromen-5-yl]oxy}-8,8-dimethyl-5-[(2-methylbut-3-en-2-yl)oxy]-2-oxo-2H,8H-pyrano[3,2-g]chromen-3-yl)-2-methylbut-3-en-1-yl]oxy}sulfonic acid
5-{[2,2-dimethyl-7-(2-methylbut-3-en-2-yl)-5-[(2-methylbut-3-en-2-yl)oxy]-8-oxo-2H,8H-pyrano[3,2-g]chromen-10-yl]oxy}-3-(1-hydroxy-2-methylbut-3-en-2-yl)-8,8-dimethyl-10-(2-methylbut-3-en-2-yl)-2H,8H-pyrano[3,2-g]chromen-2-one = {[2-(5-{[2,2-dimethyl-7-(2-methylbut-3-en-2-yl)-5-[(2-methylbut-3-en-2-yl)oxy]-8-oxo-2H,8H-pyrano[3,2-g]chromen-10-yl]oxy}-8,8-dimethyl-10-(2-methylbut-3-en-2-yl)-2-oxo-2H,8H-pyrano[3,2-g]chromen-3-yl)-2-methylbut-3-en-1-yl]oxy}sulfonic acid
5-{[2,2-dimethyl-7-(2-methylbut-3-en-2-yl)-5-[(2-methylbut-3-en-2-yl)oxy]-8-oxo-2H,8H-pyrano[3,2-g]chromen-10-yl]oxy}-10-(1-hydroxy-2-methylbut-3-en-2-yl)-8,8-dimethyl-3-(2-methylbut-3-en-2-yl)-2H,8H-pyrano[3,2-g]chromen-2-one = {[2-(5-{[2,2-dimethyl-7-(2-methylbut-3-en-2-yl)-5-[(2-methylbut-3-en-2-yl)oxy]-8-oxo-2H,8H-pyrano[3,2-g]chromen-10-yl]oxy}-2,2-dimethyl-7-(2-methylbut-3-en-2-yl)-8-oxo-2H,8H-pyrano[3,2-g]chromen-10-yl)-2-methylbut-3-en-1-yl]oxy}sulfonic acid
5-({5-[(1-hydroxy-2-methylbut-3-en-2-yl)oxy]-2,2-dimethyl-7-(2-methylbut-3-en-2-yl)-8-oxo-2H,8H-pyrano[3,2-g]chromen-10-yl}oxy)-8,8-dimethyl-3,10-bis(2-methylbut-3-en-2-yl)-2H,8H-pyrano[3,2-g]chromen-2-one = 6-({2-[(10-{[2,2-dimethyl-7,10-bis(2-methylbut-3-en-2-yl)-8-oxo-2H,8H-pyrano[3,2-g]chromen-5-yl]oxy}-2,2-dimethyl-7-(2-methylbut-3-en-2-yl)-8-oxo-2H,8H-pyrano[3,2-g]chromen-5-yl)oxy]-2-methylbut-3-en-1-yl}oxy)-3,4,5-trihydroxyoxane-2-carboxylic acid
5-({5-[(1-hydroxy-2-methylbut-3-en-2-yl)oxy]-2,2-dimethyl-7-(2-methylbut-3-en-2-yl)-8-oxo-2H,8H-pyrano[3,2-g]chromen-10-yl}oxy)-8,8-dimethyl-3,10-bis(2-methylbut-3-en-2-yl)-2H,8H-pyrano[3,2-g]chromen-2-one = ({2-[(10-{[2,2-dimethyl-7,10-bis(2-methylbut-3-en-2-yl)-8-oxo-2H,8H-pyrano[3,2-g]chromen-5-yl]oxy}-2,2-dimethyl-7-(2-methylbut-3-en-2-yl)-8-oxo-2H,8H-pyrano[3,2-g]chromen-5-yl)oxy]-2-methylbut-3-en-1-yl}oxy)sulfonic acid
5-{[2-(hydroxymethyl)-2-methyl-7-(2-methylbut-3-en-2-yl)-5-[(2-methylbut-3-en-2-yl)oxy]-8-oxo-2H,8H-pyrano[3,2-g]chromen-10-yl]oxy}-8,8-dimethyl-3,10-bis(2-methylbut-3-en-2-yl)-2H,8H-pyrano[3,2-g]chromen-2-one = 6-[(10-{[2,2-dimethyl-7,10-bis(2-methylbut-3-en-2-yl)-8-oxo-2H,8H-pyrano[3,2-g]chromen-5-yl]oxy}-2-methyl-7-(2-methylbut-3-en-2-yl)-5-[(2-methylbut-3-en-2-yl)oxy]-8-oxo-2H,8H-pyrano[3,2-g]chromen-2-yl)methoxy]-3,4,5-trihydroxyoxane-2-carboxylic acid
5-{[2-(hydroxymethyl)-2-methyl-7-(2-methylbut-3-en-2-yl)-5-[(2-methylbut-3-en-2-yl)oxy]-8-oxo-2H,8H-pyrano[3,2-g]chromen-10-yl]oxy}-8,8-dimethyl-3,10-bis(2-methylbut-3-en-2-yl)-2H,8H-pyrano[3,2-g]chromen-2-one = [(10-{[2,2-dimethyl-7,10-bis(2-methylbut-3-en-2-yl)-8-oxo-2H,8H-pyrano[3,2-g]chromen-5-yl]oxy}-2-methyl-7-(2-methylbut-3-en-2-yl)-5-[(2-methylbut-3-en-2-yl)oxy]-8-oxo-2H,8H-pyrano[3,2-g]chromen-2-yl)methoxy]sulfonic acid
10-{[2-(hydroxymethyl)-2-methyl-7,10-bis(2-methylbut-3-en-2-yl)-8-oxo-2H,8H-pyrano[3,2-g]chromen-5-yl]oxy}-8,8-dimethyl-3-(2-methylbut-3-en-2-yl)-5-[(2-methylbut-3-en-2-yl)oxy]-2H,8H-pyrano[3,2-g]chromen-2-one = 6-[(5-{[2,2-dimethyl-7-(2-methylbut-3-en-2-yl)-5-[(2-methylbut-3-en-2-yl)oxy]-8-oxo-2H,8H-pyrano[3,2-g]chromen-10-yl]oxy}-2-methyl-7,10-bis(2-methylbut-3-en-2-yl)-8-oxo-2H,8H-pyrano[3,2-g]chromen-2-yl)methoxy]-3,4,5-trihydroxyoxane-2-carboxylic acid
10-{[2-(hydroxymethyl)-2-methyl-7,10-bis(2-methylbut-3-en-2-yl)-8-oxo-2H,8H-pyrano[3,2-g]chromen-5-yl]oxy}-8,8-dimethyl-3-(2-methylbut-3-en-2-yl)-5-[(2-methylbut-3-en-2-yl)oxy]-2H,8H-pyrano[3,2-g]chromen-2-one = [(5-{[2,2-dimethyl-7-(2-methylbut-3-en-2-yl)-5-[(2-methylbut-3-en-2-yl)oxy]-8-oxo-2H,8H-pyrano[3,2-g]chromen-10-yl]oxy}-2-methyl-7,10-bis(2-methylbut-3-en-2-yl)-8-oxo-2H,8H-pyrano[3,2-g]chromen-2-yl)methoxy]sulfonic acid
3,5-dihydroxy-2-(hydroxymethyl)-6-(3,4,5-trihydroxybenzoyloxy)oxan-4-yl 3,4,5-trihydroxybenzoate = 6-[5-({[3,5-dihydroxy-2-(hydroxymethyl)-6-(3,4,5-trihydroxybenzoyloxy)oxan-4-yl]oxy}carbonyl)-2,3-dihydroxyphenoxy]-3,4,5-trihydroxyoxane-2-carboxylic acid
3,5-dihydroxy-2-(hydroxymethyl)-6-(3,4,5-trihydroxybenzoyloxy)oxan-4-yl 3,4,5-trihydroxybenzoate = 6-[4-({[3,5-dihydroxy-2-(hydroxymethyl)-6-(3,4,5-trihydroxybenzoyloxy)oxan-4-yl]oxy}carbonyl)-2,6-dihydroxyphenoxy]-3,4,5-trihydroxyoxane-2-carboxylic acid
3,5-dihydroxy-2-(hydroxymethyl)-6-(3,4,5-trihydroxybenzoyloxy)oxan-4-yl 3,4,5-trihydroxybenzoate = 6-[5-({[3,5-dihydroxy-6-(hydroxymethyl)-4-(3,4,5-trihydroxybenzoyloxy)oxan-2-yl]oxy}carbonyl)-2,3-dihydroxyphenoxy]-3,4,5-trihydroxyoxane-2-carboxylic acid
3,5-dihydroxy-2-(hydroxymethyl)-6-(3,4,5-trihydroxybenzoyloxy)oxan-4-yl 3,4,5-trihydroxybenzoate = 6-[4-({[3,5-dihydroxy-6-(hydroxymethyl)-4-(3,4,5-trihydroxybenzoyloxy)oxan-2-yl]oxy}carbonyl)-2,6-dihydroxyphenoxy]-3,4,5-trihydroxyoxane-2-carboxylic acid
3,5-dihydroxy-2-(hydroxymethyl)-6-(3,4,5-trihydroxybenzoyloxy)oxan-4-yl 3,4,5-trihydroxybenzoate = [4-({[3,5-dihydroxy-2-(hydroxymethyl)-6-(3,4,5-trihydroxybenzoyloxy)oxan-4-yl]oxy}carbonyl)-2,6-dihydroxyphenyl]oxidanesulfonic acid
3,5-dihydroxy-2-(hydroxymethyl)-6-(3,4,5-trihydroxybenzoyloxy)oxan-4-yl 3,4,5-trihydroxybenzoate = [4-({[3,5-dihydroxy-6-(hydroxymethyl)-4-(3,4,5-trihydroxybenzoyloxy)oxan-2-yl]oxy}carbonyl)-2,6-dihydroxyphenyl]oxidanesulfonic acid
4,5-dihydroxy-2-(hydroxymethyl)-6-(3,4,5-trihydroxybenzoyloxy)oxan-3-yl 3,4,5-trihydroxybenzoate = 6-[5-({[4,5-dihydroxy-2-(hydroxymethyl)-6-(3,4,5-trihydroxybenzoyloxy)oxan-3-yl]oxy}carbonyl)-2,3-dihydroxyphenoxy]-3,4,5-trihydroxyoxane-2-carboxylic acid
4,5-dihydroxy-2-(hydroxymethyl)-6-(3,4,5-trihydroxybenzoyloxy)oxan-3-yl 3,4,5-trihydroxybenzoate = 6-[4-({[4,5-dihydroxy-2-(hydroxymethyl)-6-(3,4,5-trihydroxybenzoyloxy)oxan-3-yl]oxy}carbonyl)-2,6-dihydroxyphenoxy]-3,4,5-trihydroxyoxane-2-carboxylic acid
4,5-dihydroxy-2-(hydroxymethyl)-6-(3,4,5-trihydroxybenzoyloxy)oxan-3-yl 3,4,5-trihydroxybenzoate = 6-[5-({[3,4-dihydroxy-6-(hydroxymethyl)-5-(3,4,5-trihydroxybenzoyloxy)oxan-2-yl]oxy}carbonyl)-2,3-dihydroxyphenoxy]-3,4,5-trihydroxyoxane-2-carboxylic acid
4,5-dihydroxy-2-(hydroxymethyl)-6-(3,4,5-trihydroxybenzoyloxy)oxan-3-yl 3,4,5-trihydroxybenzoate = 6-[4-({[3,4-dihydroxy-6-(hydroxymethyl)-5-(3,4,5-trihydroxybenzoyloxy)oxan-2-yl]oxy}carbonyl)-2,6-dihydroxyphenoxy]-3,4,5-trihydroxyoxane-2-carboxylic acid
4,5-dihydroxy-2-(hydroxymethyl)-6-(3,4,5-trihydroxybenzoyloxy)oxan-3-yl 3,4,5-trihydroxybenzoate = [4-({[4,5-dihydroxy-2-(hydroxymethyl)-6-(3,4,5-trihydroxybenzoyloxy)oxan-3-yl]oxy}carbonyl)-2,6-dihydroxyphenyl]oxidanesulfonic acid
4,5-dihydroxy-2-(hydroxymethyl)-6-(3,4,5-trihydroxybenzoyloxy)oxan-3-yl 3,4,5-trihydroxybenzoate = [4-({[3,4-dihydroxy-6-(hydroxymethyl)-5-(3,4,5-trihydroxybenzoyloxy)oxan-2-yl]oxy}carbonyl)-2,6-dihydroxyphenyl]oxidanesulfonic acid
5,6-dihydroxy-2-(hydroxymethyl)-4-(3,4,5-trihydroxybenzoyloxy)oxan-3-yl 3,4,5-trihydroxybenzoate = 6-[5-({[5,6-dihydroxy-2-(hydroxymethyl)-4-(3,4,5-trihydroxybenzoyloxy)oxan-3-yl]oxy}carbonyl)-2,3-dihydroxyphenoxy]-3,4,5-trihydroxyoxane-2-carboxylic acid
5,6-dihydroxy-2-(hydroxymethyl)-4-(3,4,5-trihydroxybenzoyloxy)oxan-3-yl 3,4,5-trihydroxybenzoate = 6-[4-({[5,6-dihydroxy-2-(hydroxymethyl)-4-(3,4,5-trihydroxybenzoyloxy)oxan-3-yl]oxy}carbonyl)-2,6-dihydroxyphenoxy]-3,4,5-trihydroxyoxane-2-carboxylic acid
5,6-dihydroxy-2-(hydroxymethyl)-4-(3,4,5-trihydroxybenzoyloxy)oxan-3-yl 3,4,5-trihydroxybenzoate = 6-[5-({[2,3-dihydroxy-6-(hydroxymethyl)-5-(3,4,5-trihydroxybenzoyloxy)oxan-4-yl]oxy}carbonyl)-2,3-dihydroxyphenoxy]-3,4,5-trihydroxyoxane-2-carboxylic acid
5,6-dihydroxy-2-(hydroxymethyl)-4-(3,4,5-trihydroxybenzoyloxy)oxan-3-yl 3,4,5-trihydroxybenzoate = 6-[4-({[2,3-dihydroxy-6-(hydroxymethyl)-5-(3,4,5-trihydroxybenzoyloxy)oxan-4-yl]oxy}carbonyl)-2,6-dihydroxyphenoxy]-3,4,5-trihydroxyoxane-2-carboxylic acid
5,6-dihydroxy-2-(hydroxymethyl)-4-(3,4,5-trihydroxybenzoyloxy)oxan-3-yl 3,4,5-trihydroxybenzoate = [4-({[5,6-dihydroxy-2-(hydroxymethyl)-4-(3,4,5-trihydroxybenzoyloxy)oxan-3-yl]oxy}carbonyl)-2,6-dihydroxyphenyl]oxidanesulfonic acid
5,6-dihydroxy-2-(hydroxymethyl)-4-(3,4,5-trihydroxybenzoyloxy)oxan-3-yl 3,4,5-trihydroxybenzoate = [4-({[2,3-dihydroxy-6-(hydroxymethyl)-5-(3,4,5-trihydroxybenzoyloxy)oxan-4-yl]oxy}carbonyl)-2,6-dihydroxyphenyl]oxidanesulfonic acid
1-[2,4-dihydroxy-5-(3-methylbut-2-en-1-yl)phenyl]-2-hydroxy-3-[4-hydroxy-3-(4-hydroxy-3-methylbut-2-en-1-yl)phenyl]propan-1-one = 3,4,5-trihydroxy-6-(5-hydroxy-4-{2-hydroxy-3-[4-hydroxy-3-(4-hydroxy-3-methylbut-2-en-1-yl)phenyl]propanoyl}-2-(3-methylbut-2-en-1-yl)phenoxy)oxane-2-carboxylic acid
1-[2,4-dihydroxy-5-(3-methylbut-2-en-1-yl)phenyl]-2-hydroxy-3-[4-hydroxy-3-(4-hydroxy-3-methylbut-2-en-1-yl)phenyl]propan-1-one = 3,4,5-trihydroxy-6-(5-hydroxy-2-{2-hydroxy-3-[4-hydroxy-3-(4-hydroxy-3-methylbut-2-en-1-yl)phenyl]propanoyl}-4-(3-methylbut-2-en-1-yl)phenoxy)oxane-2-carboxylic acid
1-[2,4-dihydroxy-5-(3-methylbut-2-en-1-yl)phenyl]-2-hydroxy-3-[4-hydroxy-3-(4-hydroxy-3-methylbut-2-en-1-yl)phenyl]propan-1-one = 6-(4-{3-[2,4-dihydroxy-5-(3-methylbut-2-en-1-yl)phenyl]-2-hydroxy-3-oxopropyl}-2-(4-hydroxy-3-methylbut-2-en-1-yl)phenoxy)-3,4,5-trihydroxyoxane-2-carboxylic acid
1-[2,4-dihydroxy-5-(3-methylbut-2-en-1-yl)phenyl]-2-hydroxy-3-[4-hydroxy-3-(4-hydroxy-3-methylbut-2-en-1-yl)phenyl]propan-1-one = (4-{3-[2,4-dihydroxy-5-(3-methylbut-2-en-1-yl)phenyl]-2-hydroxy-3-oxopropyl}-2-(4-hydroxy-3-methylbut-2-en-1-yl)phenyl)oxidanesulfonic acid
1-[2,4-dihydroxy-5-(3-methylbut-2-en-1-yl)phenyl]-2-hydroxy-3-[4-hydroxy-3-(4-hydroxy-3-methylbut-2-en-1-yl)phenyl]propan-1-one = {[4-(5-{3-[2,4-dihydroxy-5-(3-methylbut-2-en-1-yl)phenyl]-2-hydroxy-3-oxopropyl}-2-hydroxyphenyl)-2-methylbut-2-en-1-yl]oxy}sulfonic acid